Ras-related C3 botulinum toxin substrate 1 (gene RAC1, UniProt P63000, HMDBP01778, locus 7p22); also called Cell migration-inducing gene 5 protein, Ras-like protein TC25, p21-Rac1

Organism: Homo sapiens
EC: 3.6.5.2
Location: Cell membrane; Lipid-anchor; Melanosome; Cytoplasmic side
General function: Involved in GTP binding
Specific function: Isoform B has an accelerated GEF-independent GDP/GTP exchange and an impaired GTP hydrolysis, which is restored partially by GTPase-activating proteins. It is able to bind to the GTPase-binding domain of PAK but not full-length PAK in a GTP- dependent manner, suggesting that the insertion does not completely abolish effector interaction
Domains: Ras (PF00071)

Pathways:
Azathioprine Action Pathway (SMP00427); Fc Epsilon Receptor I Signaling in Mast Cells (SMP00358); Mercaptopurine Action Pathway (SMP00428); Mercaptopurine Metabolism Pathway (SMP00609); Thioguanine Action Pathway (SMP00430)

Associated metabolites:
Guanosine triphosphate; Simvastatin; Pravastatin; Guanosine diphosphate; Guanosine monophosphate

Gene Ontology:
Component: cell part; intracellular
Function: purine nucleotide binding; nucleotide binding; binding; guanyl nucleotide binding; guanyl ribonucleotide binding; gtp binding
Process: signal transduction; biological regulation; regulation of biological process; regulation of cellular process; small gtpase mediated signal transduction; intracellular signal transduction

References:
PMID 15489334, PMID 18669648, PMID 17081065, PMID 12853948, PMID 17115053, PMID 11260256, PMID 12716910, PMID 11090627, PMID 2108320, PMID 2674130, PMID 11062023, PMID 10597294, PMID 1903399, PMID 1643658, PMID 7673236, PMID 9857026, PMID 10559471, PMID 10954424, PMID 11130076, PMID 11035813, PMID 11955434, PMID 12134158, PMID 12612085, PMID 15169762, PMID 16982419, PMID 17121847, PMID 17430976, PMID 20148946, PMID 19362538, PMID 19039103, PMID 20116244, PMID 9033596, PMID 11130063, PMID 11163217, PMID 11135665, PMID 11513578, PMID 11346801, PMID 14625275, PMID 16959567